EC 1.1.1.318: eugenol synthase (BRENDA) (part 2 of 2)
Reaction: eugenol + a carboxylate + NADP+ = a coniferyl ester + NADPH + H+

Protein in Ocimum gratissimum: A0A1B2U6S7 [Anand 2016]
Substrates and products in Ocimum gratissimum: 4-coumaryl acetate + NADPH + H+ -> chavicol + acetate + NADP+ [Anand 2016]; coniferyl acetate + NADPH + H+ -> eugenol + acetate + NADP+ [Anand 2016]; no substrate: cinnamyl acetate [Anand 2016]
KM in Ocimum gratissimum: 0.5 mM for coniferyl acetate (pH 6.5, 25°C) [Anand 2016]; 1.25 mM for 4-coumaryl acetate (pH 6.5, 25°C) [Anand 2016]
kcat in Ocimum gratissimum: 0.003 s-1 for 4-coumaryl acetate (pH 6.5, 25°C) [Anand 2016]; 0.011 s-1 for coniferyl acetate (pH 6.5, 25°C) [Anand 2016]
kcat/KM in Ocimum gratissimum: 0.0027 mM-1 s-1 for 4-coumaryl acetate (pH 6.5, 25°C) [Anand 2016]; 0.023 mM-1 s-1 for coniferyl acetate (pH 6.5, 25°C) [Anand 2016]
Source tissue in Ocimum gratissimum: flower (higher transcript levels especially in young leaves and inflorescence, levels are positively correlated with eugenol contents) [Anand 2016]; leaf (higher transcript levels especially in young leaves and inflorescence, levels are positively correlated with eugenol contents) [Anand 2016]
Crystal structure in Ocimum gratissimum: homology modeling of structure [Anand 2016]

Protein in Ocimum tenuiflorum: A0A1B2U6S6 [Anand 2016]
Substrates and products in Ocimum tenuiflorum: 4-coumaryl acetate + NADPH + H+ -> chavicol + acetate + NADP+ [Anand 2016]; coniferyl acetate + NADPH + H+ -> eugenol + acetate + NADP+ [Anand 2016]; no substrate: cinnamyl acetate [Anand 2016]
KM in Ocimum tenuiflorum: 1.17 mM for coniferyl acetate (pH 6.5, 25°C) [Anand 2016]; 1.7 mM for 4-coumaryl acetate (pH 6.5, 25°C) [Anand 2016]
kcat in Ocimum tenuiflorum: 0.013 s-1 for 4-coumaryl acetate (pH 6.5, 25°C) [Anand 2016]; 0.028 s-1 for coniferyl acetate (pH 6.5, 25°C) [Anand 2016]
kcat/KM in Ocimum tenuiflorum: 0.003 mM-1 s-1 for coniferyl acetate (pH 6.5, 25°C) [Anand 2016]; 0.024 mM-1 s-1 for 4-coumaryl acetate (pH 6.5, 25°C) [Anand 2016]
Source tissue in Ocimum tenuiflorum: flower (higher transcript levels especially in young leaves and inflorescence, levels are positively correlated with eugenol contents) [Anand 2016]; leaf (higher transcript levels especially in young leaves and inflorescence, levels are positively correlated with eugenol contents) [Anand 2016]
Crystal structure in Ocimum tenuiflorum: homology modeling of structure [Anand 2016]

Protein in Rosa chinensis: EGS1 (M1FGX5) (cv. Old Blush) [Yan 2018]
Natural substrates and products in Rosa chinensis: coniferyl acetate + NADPH + H+ <=> eugenol + acetate + NADP+ [Yan 2018]
Cofactors in Rosa chinensis: NADP+ [Yan 2018]; NADPH [Yan 2018]
Function in Rosa chinensis: malfunction (downregulation of RcEGS1 expression in flowers by virus-induced gene silencing leads to a reduction of the relative content of eugenol compared to wild-type flowers) [Yan 2018]; physiological function (enzyme is responsible for eugenol biosynthesis in roses) [Yan 2018]
Source tissue in Rosa chinensis: flower (mainly detected in stamens and petals at the flower opening stage. RcEGS1 is principally localized in the upper and lower epidermal layers, which are the major sites of scent emission in roses) [Yan 2018]; petal (enzyme RcEGS1 has its highest expression levels in the petals compared to other tissues. It has higher transcript levels at the developmental blooming stage and lower levels at budding and senescence stages) [Yan 2018]; stamen [Yan 2018]
Variants in Rosa chinensis: virus-induced gene silencing using Agrobacterium strain DHA105 containing TRV vectors, the amounts of scent compounds are analyzed by GC/MS in the RcEGS1-silenced plants [Yan 2018]
Cloning in Rosa chinensis: gene EGS1, cloning from petals of Rosa chinensis cv. Old Blush, DNA and amino acid sequence determination, recombinant overexpression of His-tagged enzyme in Escherichia coli from pTRV2 vector [Yan 2018]
Purification in Rosa chinensis: recombinant His-tagged enzyme from Escherichia coli by nickel affinity chromatography [Yan 2018]
Names used in Rosa chinensis: RcEGS1 [Yan 2018]

Protein in Gymnadenia odoratissima: A0A0E3NBN0, A0A0E3NCN9 (A0A0E3NBN0: isoform EGS2; A0A0E3NCN9: isoform EGS1) [Gupta 2014]
Substrates and products in Gymnadenia odoratissima: coniferyl acetate + NADPH + H+ -> eugenol + acetate + NADP+ [Gupta 2014]; Gymnadenia odoratissima proteins synthesize eugenol only [Gupta 2014]
Source tissue in Gymnadenia odoratissima: flower (expression in floral tissue) [Gupta 2014]; no expression in leaf tissue [Gupta 2014]
Subunits in Gymnadenia odoratissima: x * 36200, calculated [Gupta 2014]
Molecular weight in Gymnadenia odoratissima: 36200 Da [Gupta 2014]
pI in Gymnadenia odoratissima: 6.1 (calculated) [Gupta 2014]
Names used in Gymnadenia odoratissima: EGS1 [Gupta 2014]; EGS2 [Gupta 2014]

Protein in Gymnadenia x densiflora: A0A0E3H852, A0A0E3KNP5 (A0A0E3H852: isoform EGS1; A0A0E3KNP5: isoform EGS2) [Gupta 2014]
Substrates and products in Gymnadenia x densiflora: coniferyl acetate + NADPH + H+ -> eugenol + acetate + NADP+ [Gupta 2014]; Gymnadenia densiflora proteins synthesize eugenol, as well as a smaller amount of isoeugenol [Gupta 2014]
Source tissue in Gymnadenia x densiflora: flower (expression in floral tissue) [Gupta 2014]; no expression in leaf tissue [Gupta 2014]
Subunits in Gymnadenia x densiflora: x * 36200, calculated [Gupta 2014]
Molecular weight in Gymnadenia x densiflora: 36200 Da [Gupta 2014]
pI in Gymnadenia x densiflora: 6.1 (calculated) [Gupta 2014]
Names used in Gymnadenia x densiflora: IEGS1 [Gupta 2014]; IEGS2 [Gupta 2014]

Protein in Rosa hybrid cultivar: cv. Yunxiang [Yan 2018]
Natural substrates and products in Rosa hybrid cultivar: coniferyl acetate + NADPH + H+ <=> eugenol + acetate + NADP+ [Yan 2018]
Cofactors in Rosa hybrid cultivar: NADP+ [Yan 2018]; NADPH [Yan 2018]
Function in Rosa hybrid cultivar: physiological function (enzyme is responsible for eugenol biosynthesis in roses. Major volatile compounds from flower of Rosa x hybrida cv. Yunxiang at stage 4 are analyzed by SPME-GC/MS, the highest amount of 2-phenylethanol, followed by eugenol and methyleugenol, overview) [Yan 2018]
Source tissue in Rosa hybrid cultivar: flower (mainly detected in stamens and petals at the flower opening stage) [Yan 2018]; petal [Yan 2018]; stamen [Yan 2018]
Names used in Rosa hybrid cultivar: RhEGS1 [Yan 2018]

Protein in Petunia axillaris subsp. parodii: studied in [Koeduka 2009]
Natural substrates and products in Petunia axillaris subsp. parodii: coniferyl acetate + NADPH + H+ -> eugenol + acetate + NADP+ [Koeduka 2009]
Substrates and products in Petunia axillaris subsp. parodii: coniferyl acetate + NADPH + H+ -> eugenol + acetate + NADP+ (reaction via a quinone methide-like intermediate) [Koeduka 2009]
Cofactors in Petunia axillaris subsp. parodii: NADPH [Koeduka 2009]
Source tissue in Petunia axillaris subsp. parodii: flower [Koeduka 2009]
Cloning in Petunia axillaris subsp. parodii: DNA and amino acid sequence determination and analysis, sequence comparison, quantitative expression analysis [Koeduka 2009]
Names used in Petunia axillaris subsp. parodii: EGS [Koeduka 2009]

Protein in Fragaria x ananassa: EGS2 (T2AZ69) (isoform EGS2) [Medina-Puche 2015]
Expression in Fragaria x ananassa: in ripe strawberry receptacles, the expression of cinnamyl alcohol dehydrogenase 1 and eugenol synthase EGS2, structural genes involved in eugenol production, is down-regulated. The expression of transcription factor EOBII is silenced in ripe receptacles, and correlates with eugenol content in both fruit receptacle and petals. The expression of EOBII is repressed by auxins and activated by abscisic acid, in parallel to the ripening process [Medina-Puche 2015]
Names used in Fragaria x ananassa: EGS2 [Medina-Puche 2015]

References:
[Koeduka 2009] Koeduka, T.; Orlova, I.; Baiga, T.J.; Noel, J.P.; Dudareva, N.; Pichersky, E. The lack of floral synthesis and emission of isoeugenol in Petunia axillaris subsp. parodii is due to a mutation in the isoeugenol synthase gene (2009), Plant J., 58, 961-969.
[Anand 2016] Anand, A.; Jayaramaiah, R.H.; Beedkar, S.D.; Singh, P.A.; Joshi, R.S.; Mulani, F.A.; Dholakia, B.B.; Punekar, S.A.; Gade, W.N.; Thulasiram, H.V.; Giri, A.P. Comparative functional characterization of eugenol synthase from four different Ocimum species: Implications on eugenol accumulation (2016), Biochim. Biophys. Acta, 1864, 1539-1547.
[Gupta 2014] Gupta, A.K.; Schauvinhold, I.; Pichersky, E.; Schiestl, F.P. Eugenol synthase genes in floral scent variation in Gymnadenia species (2014), Funct. Integr. Genomics, 14, 779-788.
[Medina-Puche 2015] Medina-Puche, L.; Molina-Hidalgo, F.J.; Boersma, M.; Schuurink, R.C.; Lopez-Vidriero, I.; Solano, R.; Franco-Zorrilla, J.M.; Caballero, J.L.; Blanco-Portales, R.; Munoz-Blanco, J. An R2R3-MYB transcription factor regulates eugenol production in ripe strawberry fruit receptacles (2015), Plant Physiol., 168, 598-614.
[Yan 2018] Yan, H.; Baudino, S.; Caissard, J.C.; Florence Nicole, J.C.; Zhang, H.; Tang, K.; Li, S.; Lu, S. Functional characterization of the eugenol synthase gene (RcEGS1) in rose (2018), Plant Physiol. Biochem., 129, 21-26 .